Organism: Homo sapiens

Regulation collected from pathway and interaction resources:
- MAPK14 (Mitogen-activated protein kinase 14) activates [this gene product] [HPRD, NetworKIN, PhosphoPoint, PhosphoSite, SIGNOR, SignaLink3, iPTMnet, phosphoELM; PMID 11042694, 17570479, 9130707, 23331499]
- CTBP1 (C-terminal-binding protein 1) inhibits [this gene product] [HPRD, SPIKE; PMID 10369679, 14693367, 16713569]
- MAPK10 (Mitogen-activated protein kinase 10) acts on [this gene product] [HPRD, NetworKIN, PhosphoPoint, PhosphoSite, phosphoELM; PMID 11042694, 17570479]
- MAPK3 (Mitogen-activated protein kinase 3) activates [this gene product] [SignaLink3; PMID 11042694, 23331499]
- MAPK8 (Mitogen-activated protein kinase 8) activates (majority of sources) or inhibits [this gene product] [HPRD, PhosphoPoint, PhosphoSite, SIGNOR, SignaLink3, iPTMnet, phosphoELM; PMID 11042694, 23331499]
- MAPK9 (Mitogen-activated protein kinase 9) inhibits [this gene product] [HPRD, PhosphoPoint, PhosphoSite, SIGNOR, iPTMnet, phosphoELM; PMID 11042694]
- Signalling regulators without a cited paper, each activates [this gene product]: EFNB1 [KEGG]
- Signalling regulators without a cited paper, each acts on [this gene product]: EPHB2 [PhosphoPoint]
- AR (Androgen receptor) regulates transcription of [this gene product] [HTRIdb; PMID 20610535]
- FOXO1 (Forkhead box protein O1) represses transcription of [this gene product] [JASPAR, ReMap, TFactS, DoRothEA confidence C; PMID 16100571]
- FOXO3 (Forkhead box protein O3) represses transcription of [this gene product] [TFactS; PMID 16100571]
- FOXP3 (Forkhead box protein P3) regulates transcription of [this gene product] [HTRIdb; PMID 20554955]
- KDM6A (Lysine-specific demethylase 6A) represses transcription of [this gene product] [SIGNOR; PMID 29736013]
- STAT6 (Signal transducer and activator of transcription 6) regulates transcription of [this gene product] [PAZAR; PMID 21828071]
- hsa-miR-124-3p targets the mRNA of [this gene product] [miRTarBase; PMID 20144220]
- Phosphorylation at Ser357 by MAPK14 [KEA, SIGNOR; PMID 17570479, 9130707]; MAPK8 [HPRD, KEA, phosphoELM; PMID 11042694]; MAPK9 [HPRD, KEA, phosphoELM; PMID 11042694]; MAPK10 [HPRD, KEA, phosphoELM; PMID 11042694]
- Phosphorylation at Ser363 by MAPK14 [HPRD, KEA, SIGNOR, phosphoELM; PMID 11042694, 9130707]
- Binding partners, no direction known: CITED1 [Cui2007, Wang]; DOK1 [Cui2007, Wang]; ID2 [CancerCellMap, Cui2007, HPRD, NetPath, SPIKE, Wang; PMID 10022839]; KIT [Cui2007, Wang]; NCK1 [DOMINO, SPIKE; PMID 17474147]; PIK3R1 [DOMINO, SPIKE; PMID 17474147]; PIK3R2 [Cui2007, Wang]; PTPN6 [Cui2007, Wang]

Intercellular roles and location: intracellular
NetPath pathways: Inhibitor of differentiation (ID)
SignaLink pathways: Receptor tyrosine kinase

Target: ELK3
Identifier: P41970
Protein name: ETS domain-containing protein Elk-3